MIBiG BGC0002968: Triceptide (MscB) note: structure show here was a trypsin digested fragment

Organism: Micromonospora  sp. L5 (NCBI taxon 648999)
Biosynthetic class: ribosomal, RiPP (RiPP type other; Triceptide family (Nat Prod Rep, https://doi.org/10.1039/D3NP00030C); precursor peptide ML5_RS32500, core MTTAPLRQDEPPVSLGRVRAEPLDRLSAADISPIVRRVMAAHLDQTRIPAAKFSSFI)
Locus: NC_014815.1, positions 6766458-6774994. Evidence linking the locus to the compound: Heterologous expression [doi:10.1038/s41557-020-0519-z]
Annotation: completeness unknown, quality high, entry pending.

Compounds
- Triceptide (MscB) note: structure show here was a trypsin digested fragment: class Macrocyclic; SMILES N[C@H](C(N([H])[C@H]1CO)=O)CC2=CC=C([C@H](O)[C@@H](C(N[C@@H](CC3=CC=CC=C3)C(N[C@@H]([C@@H](C)CC)C(O)=O)=O)=O)N([H])C1=O)C=C2; structure evidence: NMR [doi:10.1038/s41557-020-0519-z]; MS/MS [doi:10.1038/s41557-020-0519-z]; Chemical derivatisation [doi:10.1038/s41557-020-0519-z]

End product (mature natural products) is yet to be discovered

Genes, in cluster order
- ML5_RS32500 (WP_013289092.1; 57 aa, + strand): precursor
- ML5_RS30205 (WP_013477425.1; 768 aa, + strand): FxsB family cyclophane-forming radical SAM/SPASM peptide maturase. predicted role: biosynthetic, additional; domains SAM_SPASM_FxsB, PF04055, Fer4_12
- ML5_RS30210 (WP_236619333.1; 270 aa, + strand): aminoglycoside N(3)-acetyltransferase. predicted role: resistance
- ML5_RS30215 (WP_013289095.1; 396 aa, + strand): TIR-like protein FxsC
- fxsT (ML5_RS30220, WP_013477426.1; 1311 aa, + strand): FxSxx-COOH system tetratricopeptide repeat protein

Enzyme order: MscA -> MscB => Triceptide, End product (mature natural products) is yet to be discovered [doi:10.1038/s41557-020-0519-z]

References: doi:10.1038/s41557-020-0519-z